Candidate Homo sapiens genes, from OCR of the figure and alias matching: LCN2, EIF2A, NGFR, NFKBIA, NOX4

Caption: The mechanism of astrocyte regulation of Lcn-2. ROS production can cause ER stress and activate PERK-eIF2α signaling pathway, thus promoting the expression and secretion of Lcn-2. NHE1 protein and TNFα can activate the NF-κB signaling pathway in astrocytes, inducing the secretion of Lcn-2. Inhibiting α2-NKA and proteasome can reduce Lcn-2 secretion by inhibiting the NF-κB signaling pathway, while autophagy activation can reduce its secretion by enhancing intracellular Lcn-2 degradation
Paper: The interaction of lipocalin-2 and astrocytes in neuroinflammation: mechanisms and therapeutic application. Qianqian Tan, et al. Front Immunol. 2024;15(NA). PMC10963420, F1
Pathway figure: Mechanism of astrocyte regulation of Lcn-2
